Curated chemical-gene interactions, Comparative Toxicogenomics Database
Organism: organism not stated

Interactions in context:
- BCL2 protein results in decreased susceptibility to the compound (PMID 11502874)
- BCL2L1 protein results in decreased susceptibility to the compound (PMID 11502874)

Compound: salsolinol (MeSH C036617)
